YtcD - Bacillales
Bacillales, RegPrecise 3

Regulator family: HxlR
Regulator type: Transcription factor
Regulation mode: activator
Genomes: Bacillus subtilis subsp. subtilis str. 168 (3 genes); Bacillus licheniformis DSM 13 (4 genes); Bacillus pumilus SAFR-032 (3 genes); Paenibacillus sp. JDR-2 (3 genes); Bacillus amyloliquefaciens FZB42 (3 genes)
Most common sites: AAAAGTACGTACTTTT, CAAAGTACGTACTTTT, AAAAGTACGTACTTTG, AAAAGTGCGTACTTTT, AAAAGTACGCACTTTT, AATAGTGCGTACTAGT

Regulated gene orthologs, most conserved first:
- ytbD (Putative transporter, MFS family): 5 of 5 genomes (BSU29040, BLi02839, BPUM_2663, Pjdr2_0322, RBAM_026080)
- ytbE (Putative aldo/keto reductase): 5 of 5 genomes (BSU29050, BLi02838, BPUM_2664, Pjdr2_0321, RBAM_026090)
- ytcD (Transcriptional regulator, HxlR family): 5 of 5 genomes (BSU29030, BLi02840, BPUM_2662, Pjdr2_0323, RBAM_026070)
